Organism: Homo sapiens

Subunits
Bromodomain adjacent to zinc finger domain protein 1A (BAZ1A, UniProt Q9NRL2). Component of the ACF complex, an ATP-dependent chromatin remodeling complex, that regulates spacing of nucleosomes using ATP to generate evenly spaced nucleosomes along the chromatin. The ATPase activity of the complex is regulated by the length of flanking DNA. Also involved in facilitating the DNA replication process. BAZ1A is the accessory, non-catalytic subunit of the complex which can enhance and direct the process provided by the ATPase subunit, SMARCA5, probably through targeting pericentromeric heterochromatin in late S phase. Moves end-positioned nucleosomes to a predominantly central position. May have a role in nuclear receptor-mediated transcription repression.
Chromatin accessibility complex protein 1 (CHRAC1, UniProt Q9NRG0). Forms a complex with DNA polymerase epsilon subunit POLE3 and binds naked DNA, which is then incorporated into chromatin, aided by the nucleosome remodeling activity of ISWI/SNF2H and ACF1.
DNA polymerase epsilon subunit 3 (POLE3, UniProt Q9NRF9), EC 2.7.7.7. Forms a complex with DNA polymerase epsilon subunit CHRAC1 and binds naked DNA, which is then incorporated into chromatin, aided by the nucleosome-remodeling activity of ISWI/SNF2H and ACF1.
SWI/SNF-related matrix-associated actin-dependent regulator of chromatin subfamily A member 5 (SMARCA5, UniProt O60264), EC 3.6.4.-. Helicase that possesses intrinsic ATP-dependent nucleosome-remodeling activity. Complexes containing SMARCA5 are capable of forming ordered nucleosome arrays on chromatin; this may require intact histone H4 tails. Also required for replication of pericentric heterochromatin in S-phase specifically in conjunction with BAZ1A. Probably plays a role in repression of polI dependent transcription of the rDNA locus, through the recruitment of the SIN3/HDAC1 corepressor complex to the rDNA promoter. Essential component of the WICH complex, a chromatin remodeling complex that mobilizes nucleosomes and reconfigures irregular chromatin to a regular nucleosomal array structure. The WICH complex regulates the transcription of various genes, has a role in RNA polymerase I and RNA polymerase III transcription, mediates the histone H2AX phosphorylation at 'Tyr-142', and is involved in the maintenance of chromatin structures during DNA replication processes. Essential component of the NoRC (nucleolar remodeling complex) complex, a complex that mediates silencing of a fraction of rDNA by recruiting histone-modifying enzymes and DNA methyltransferases, leading to heterochromatin formation and transcriptional silencing.

Enzyme or complex: HuCHRAC complex